L-tryptophan degradation via kynurenine pathway in Xanthomonas oryzae pv. oryzae (strain MAFF 311018)

Class: Amino-acid degradation

Sub-pathway: L-kynurenine from L-tryptophan
Step 1 of 2: Tryptophan 2,3-dioxygenase, gene kynA (XOO3850), UniProt Q2NYM2, EC 1.13.11.11
  L-tryptophan + O2 = N-formyl-L-kynurenine [RHEA:24536]
  Cofactors: heme
  Function: Heme-dependent dioxygenase that catalyzes the oxidative cleavage of the L-tryptophan (L-Trp) pyrrole ring and converts L-tryptophan to N-formyl-L-kynurenine. Catalyzes the oxidative cleavage of the indole moiety.
  Evidence for the pathway: by sequence model
